One subsystem of iNRG857_1313, a genome-scale metabolic model of Escherichia coli O83:H1 str. NRG 857C: 8 reactions and 10 genes.

1. Isocitrate lyase, EC 4.1.3.1
   Isocitrate → Glyoxylate + Succinate  (cytosol)
   Genes: NRG857_20015

2. Malate synthase, EC 2.3.3.9
   Acetyl-CoA + Glyoxylate + H2O → Coenzyme A + H+ + L-Malate  (cytosol)
   Genes: NRG857_20010 or NRG857_14730

3. Malic enzyme (NAD), EC 1.1.1.38, 1.1.1.39
   L-Malate + Nicotinamide adenine dinucleotide → CO2 + Nicotinamide adenine dinucleotide - reduced + Pyruvate  (cytosol)
   Genes: NRG857_07335

4. Malic enzyme (NADP), EC 1.1.1.40
   L-Malate + Nicotinamide adenine dinucleotide phosphate → CO2 + Nicotinamide adenine dinucleotide phosphate - reduced + Pyruvate  (cytosol)
   Genes: NRG857_12290

5. Inorganic diphosphatase, EC 3.6.1.1
   H2O + Diphosphate → H+ + 2 Phosphate  (cytosol)
   Genes: surE [NRG857_13450] or NRG857_21500 or NRG857_12430

6. Inorganic triphosphatase, EC 3.6.1.25
   H2O + Inorganic triphosphate → H+ + Phosphate + Diphosphate  (cytosol)
   Genes: NRG857_12430 or surE [NRG857_13450]

7. Phosphoenolpyruvate carboxylase, EC 4.1.1.31
   CO2 + H2O + Phosphoenolpyruvate → H+ + Oxaloacetate + Phosphate  (cytosol)
   Genes: NRG857_19765

8. Phosphoenolpyruvate carboxykinase, EC 4.1.1.49
   ATP + Oxaloacetate → ADP + CO2 + Phosphoenolpyruvate  (cytosol)
   Genes: NRG857_16845

Genes: NRG857_20015, NRG857_20010, NRG857_14730, NRG857_07335, NRG857_12290, surE, NRG857_21500, NRG857_12430, NRG857_19765, NRG857_16845

Subsystem: Anaplerotic Reactions